Pathway: polypeptide chain elongation
Organism: Burkholderia mallei (strain NCTC 10229)

Class: Protein biosynthesis

Member: Elongation factor P, gene efp (BMA10229_A2822), UniProt A2SA02
  Location: Cytoplasm
  Function: Involved in peptide bond synthesis. Stimulates efficient translation and peptide-bond synthesis on native or reconstituted 70S ribosomes in vitro. Probably functions indirectly by altering the affinity of the ribosome for aminoacyl-tRNA, thus increasing their reactivity as acceptors for peptidyl transferase.
  Evidence for the pathway: by sequence model
